Regulon: MetR regulon
Organism: Salmonella typhimurium LT2
Source: RegPrecise 3
Regulator type: Transcription factor
Regulation mode: repressor (activator)
Size: 8 genes in 8 operons
Method: comparative genomics reconstruction; positions are relative to the first gene's start codon
Biological process: Methionine biosynthesis
Effector: Homocysteine
Regulator family: LysR
Regulator locus tag: STM3964
Regulog: MetR - Enterobacteriales

Regulated operons:
- metR. Site: GTGAAGGACTTTCAT at -13 (score 4.9). Genes: metR (STM3964): Homocysteine-responsive transcriptional regulator of methionine metabolism, LysR family.
- metE. Site: ATGAAAGTCCTTCAC at -250 (score 4.9). Genes: metE (STM3965): 5-methyltetrahydropteroyltriglutamate--homocysteine methyltransferase (EC 2.1.1.14).
- glyA. Site: GTGAAAAATCTGCAT at -215 (score 4.6). Genes: glyA (STM2555): Serine hydroxymethyltransferase (EC 2.1.2.1).
- luxS. Site: ATGCGCGTCTTTCAT at -80 (score 4.2). Genes: luxS (STM2817): S-ribosylhomocysteine lyase (EC 4.4.1.21) / Autoinducer-2 production protein LuxS.
- hmp. Site: ATGCAGATTTTTCAC at -124 (score 4.6). Genes: hmp (STM2556): Flavohemoprotein (Hemoglobin-like protein) (Flavohemoglobin) (Nitric oxide dioxygenase) (EC 1.14.12.17).
- metF. Sites: ATGAAGAAAATTCAA at -156 (score 4.3); CTGAATATTCCTCAT at -136 (score 4.4); ATGAGCTTTTTTCAC at 0 (score 4.6). Genes: metF (STM4105): 5,10-methylenetetrahydrofolate reductase (EC 1.5.1.20).
- metA. Site: GTGAAACTTTCTCAC at -111 (score 4.8). Genes: metA (STM4182): Homoserine O-succinyltransferase (EC 2.3.1.46).
- metH. Site: CTGAACATGTCTCAT at -93 (score 4.3). Genes: metH (STM4188.S): 5-methyltetrahydrofolate--homocysteine methyltransferase (EC 2.1.1.13).
